The FG and HOG MAP kinase pathways
The Signaling Mucins Msb2 and Hkr1 Differentially Regulate the Filamentation Mitogen-activated Protein Kinase Pathway and Contribute to a Multimodal Response. Andrew Pitoniak, et al. Mol Biol Cell. 2009 Jul 1;20(13):3101-3114. PMC2704161, F1

The FG and HOG MAP kinase pathways. The two pathways are shown with factors that function in both pathways in black, pathway-specific factors for the FG pathway in green, and HOG pathway, red. The Sln1p branch of the HOG pathway is also shown. The Ste7p and Ste12p proteins are shown in black because they are required for activation of the FG and pheromone response pathways.

Possible Homo sapiens genes, matched automatically to the figure's text: BUB1B, CDC42, STK24
